Organism: Armillaria gallica
EC: 1.-.-.-
Specific function: Cytochrome P450 monooxygenase, part of the gene cluster that mediates the biosynthesis of melleolides, a range of antifungal and phytotoxic polyketide derivatives composed of an orsellinic acid (OA) moiety esterified to various sesquiterpene alcohols (Probable). The first step in melleolides biosynthesis is performed by the delta(6)-protoilludene synthase PRO1 which catalyzes the cyclization of farnesyl diphosphate to protoilludene (PubMed:21148562). The orsellinic acid synthase armB produces OA by condensing acetyl-CoA with 3 malonyl-CoA units in a three-round chain elongation reaction folowed by a C2-C7 ring closure (By similarity). ArmB further catalyzes the trans-esterification of OA to the various sesquiterpene alcohols resulting from the hydroxylation of protoilludene (By similarity). The melleolides cluster also includes 5 cytochrome P450 monooxygenases, 4 NAD(+)-dependent oxidoreductases, one flavin-dependent oxidoreductase, and one O-methyltransferase (By similarity). The cytochrome P450 monooxygenases may be involved in protoilludene hydroxylation to elaborate melleolides with multiple alcohol groups, such as melleolide D, which carries alcohol functionalities at C-4, C-5, C-10, and C-13 (By similarity). The role of the NAD(+)-dependent enzymes remains unknown (By similarity). Numerous melleolides, including arnamial, show 5'-O-methylation of the aromatic moiety which may be catalyzed by the methyltransferase encoded in the cluster (By similarity). The flavin-dependent oxidoreductase might represent the dehydrogenase yielding the aldehyde in position 1 of arnamial and other melleolides (By similarity). Finally, several halogenase localized outside of the cluster, are able to catalyze the transfer of a single chlorine atom to the melleolide backbone, resulting in a 6'-chloromelleolide product (By similarity).
Domains: p450 (PF00067)

Associated metabolites:
Chlorine atom

Gene Ontology:
Cellular component: integral to membrane
Molecular function: iron ion binding; monooxygenase activity; heme binding; oxidoreductase activity, acting on paired donors, with incorporation or reduction of molecular oxygen

References:
PMID 29085064, PMID 21376582, PMID 23864890, PMID 26952552, PMID 27592257, PMID 29614282, PMID 31488037, PMID 21148562, PMID 25746621, PMID 30963893, PMID 31746694

Protein: Cytochrome P450 monooxygenase ARMGADRAFT_1018418 (UniProt A0A2H3CSA7, HMDBP12745); also called Melleolide biosynthesis cluster protein ARMGADRAFT_1018418